Automatic matches of the figure's words to Homo sapiens gene names (unchecked): TAM, FTO, HSF1, YTHDF2, YTHDF1, ZC3H13, IGF2BP3, LRPPRC, METTL3, YBX1, RRP8, TRMT6, TRMT10C, IGF2BP2, CD4, KLF12, YTHDC1, SPRED2, NDUFA13, JUNB, NSUN2, TARDBP, STAT3, METTL14, EBI3, METTL1, WDR4
Automatic matches of the figure's words to Mus musculus gene names (unchecked): Fto, Hsf1, Ythdf2, Ythdf1, Zc3h13, Igf2bp3, Lrpprc, Mettl3, Ybx1, Rrp8, Trmt6, Trmt10c, Igf2bp2, Cd4, Klf12, Myc, Ythdc1, Spred2, Junb, Nsun2, Tardbp, Stat3, Mettl14, Ebi3, Mettl1, Wdr4

Caption: RNA modifications and immune cells in diverse cancers. RNA modifications, especially m6A modification, mainly play a positive role in regulating immune function in various cancers as illustrated in the figure. In melanoma and lung cancer, FTO-mediated m6A demethylation in tumor cells elevates the transcription factors c-Jun, JunB, and C/EBPβ, allowing the rewiring of glycolytic metabolism, thereby restricting the function of CD8+ T cells and inhibiting tumor growth. Besides, ablation of Mettl3 in myeloid cells promotes tumor growth and metastasis via impairing the YTHDF1-mediated translation of SPRED2, which enhances the activation of NF-kB and STAT3 through the ERK pathway, thereby increasing M1/M2-like tumor-associated macrophage and regulatory T cell infiltration into tumors. In melanoma, upregulation of YTHDF2 in NK cells promotes NK cell effector function and is required for IL-15–mediated NK cell survival and proliferation by targeting Tardbp. In melanoma and colorectal carcinoma, loss of YTHDF1 in classical DCs enhanced the cross-presentation of tumor antigens and the cross-priming of CD8+ T cells via increasing the m6A sites on transcripts encoding lysosomal proteases recognized by YTHDF1, which could be written by METTL14. In colorectal carcinoma, Mettl3- or Mettl14-deficient macrophages showed faster tumor growth via slowing down the degradation of Irakm, encoding a negative regulator of TLR4 signaling, or driving CD8+ T cells to dysfunctional ones by directly targeting Ebi3, respectively. Moreover, elevation of METTL14 in colorectal cancer cells promotes the differentiation of CD4+ T cells into Th17 cells via exosomes included miR-149-3p. In Thyroid carcinoma, METTL3 reduction in PTC cells recruits tumor-associated neutrophils into tumor tissue through IL-8, thereby further promoting tumor development, while in ovarian carcinoma, depletion of METTL3 in NK cells inhibits cell infiltration ability and function, leading to accelerated tumor development via reducing SHP-2 expression as well as the activation of AKT and MAPK signaling pathway. In multiple myeloma, upregulation of the demethylase FTO in plasma cells plays a tumor-promoting and pro-metastatic role in MM by targeting HSF1 which could be recognized by YTHDF2. In pancreatic ductal adenocarcinoma, LncRNA-PACERR increased the number of M2-polarized cells and facilized cell proliferation, invasion and migration via binding to IGF2BP2 to enhance the stability of KLF12 and c-myc, thereby activating KLF12/p-AKT/c-myc pathway through binding to miR-671-3p. Extensive bioinformatics analysis revealed the potential key roles of RNA modifications other than m6A modification in immune cell infiltration in diverse types of tumors. DC dendric cell, NK T cell natural killer T cell, PTC papillary thyroid carcinoma, HCC hepatocellular carcinoma, ccRCC clear cell renal cell carcinoma, TAM tumor-associated macrophage, HSF1 heat shock factor 1
Paper: RNA modifications: importance in immune cell biology and related diseases. Lian Cui, et al. Signal Transduct Target Ther. 2022;7:334. PMC9499983, F6
Pathway figure: RNA modifications: importance in immune cell biology and related diseases
